SPTLC2: pathway-derived functional interactions
Reactome functional interaction network. Organism: Homo sapiens.

SPTLC2 is functionally linked, without direction, to [same complex] SPTLC1, SPTSSA, SPTSSB.
SPTLC2 is inhibited by (-) [inhibition] ORMDL1, ORMDL2, ORMDL3.